Ortholog: EGF-domain serine glucosyl/xylosyltransferase
KEGG ortholog K13667
Symbol: POGLUT1, RUMI, KTELC1
EC: 2.4.1.376, 2.4.2.63

[Reactions catalysed]
- UDP-D-glucose + [Protein]-L-serine <=> UDP + G13051 (R09315)

[Pathways]
- Other types of O-glycan biosynthesis (map00514)

[Diseases]
- Limb-girdle muscular dystrophy (H00593)
- Dowling-Degos disease (H00944)

[Functional classification]
- KEGG Orthology (KO) > Brite Hierarchies > Protein families: metabolism > Glycosyltransferases
- Enzymes > 2. Transferases > 2.4  Glycosyltransferases > 2.4.1  Hexosyltransferases > 2.4.1.376  EGF-domain serine glucosyltransferase
- Enzymes > 2. Transferases > 2.4  Glycosyltransferases > 2.4.2  Pentosyltransferases > 2.4.2.63  EGF-domain serine xylosyltransferase
- Glycosyltransferases > O-Glycan biosynthesis > O-linked Glc type

[Genes in model organisms]
- Homo sapiens (human): POGLUT1
- Mus musculus (house mouse): Poglut1
- Drosophila melanogaster (fruit fly): CG31139, rumi
- Rattus norvegicus (rat): Poglut1
- Danio rerio (zebrafish): poglut1

[Cross-references]
- CAZy: GT90

[References]
- Teng Y et al. Cloning, expression and characterization of a novel human CAP10-like gene hCLP46 from CD34(+) stem/progenitor cells. Gene 371:7-15 (2006) doi:10.1016/j.gene.2005.08.027
- Acar M et al. Rumi is a CAP10 domain glycosyltransferase that modifies Notch and is required for Notch signaling. Cell 132:247-58 (2008) doi:10.1016/j.cell.2007.12.016
